Pathway figure: The poly-cis phytoene synthesis pathway from plants, cyanobacteria and the CRTI-based phytoene synthesis pathway from other carotenogenic bacteria
Paper: MECHANISTIC ASPECTS OF CAROTENOID BIOSYNTHESIS. Alexander R. Moise, et al. Chem Rev. ;114(1):164-193. PMC3898671, F7

Caption: The poly-cis phytoene synthesis pathway from plants, cyanobacteria and the CRTI-based phytoene synthesis pathway from other carotenogenic bacteria. Newly desaturated or isomerized bonds are colored red.
